Caption: The SUMO cycle. The SUMO cycle ensues with the processing of pro-SUMO to its mature form by removal of the C-terminus of SUMO through the action of SUMO proteases. Mature SUMO (blue circle denoted as “S” in figure) is then activated in an ATP dependent step requiring the enzymatic functions of a heterodimeric complex of SAE1 and SAE2. The activated SUMO is then transferred to SCE1 (SUMO conjugating enzyme) in a conjugation step, and through the action of SUMO ligase is conjugated onto the substrate. This substrate can then be SUMOylated at more than one SUMO site or form a polySUMO chain. PolySUMOylated substrates can be polyubiquitinated through the action of specific SUMO targeted Ubiquitin Ligases (StUbLs) and targeted for degradation by the 26S proteasomal pathway. Lastly, in the deSUMOylation step, SUMO is removed from the substrate through the action of a SUMO isopeptidase to generate free SUMO. The action of the deSUMOylating isopeptidases allows the whole process to be cyclical and maintain the turnover of free SUMO
Paper: SUMO mediated regulation of transcription factors as a mechanism for transducing environmental cues into cellular signaling in plants. Dipan Roy, et al. Cell Mol Life Sci. 2021;78(6):2641-2664. PMC8004507, F1
Pathway figure: SUMO cycle
